# ELFN2
Organism: Homo sapiens
Identifier: Q5R3F8
Protein name: Protein phosphatase 1 regulatory subunit 29

Regulation collected from pathway and interaction resources:
- AR (Androgen receptor) regulates transcription of ELFN2 [HTRIdb; PMID 20610535]

Intercellular roles and location: cell surface, ecm, extracellular, intracellular, plasma membrane transmembrane, transmembrane, transmembrane predicted